D-allulose 6-phosphate = keto-D-fructose 6-phosphate
Rhea reaction RHEA:28426

Left side:
- D-allulose 6-phosphate [D-psicose 6-phosphate(2−)]: CHEBI:61519; formula C6H11O9P, charge -2; SMILES O=C(CO)[C@H](O)[C@H](O)[C@H](O)COP(=O)([O-])[O-]
Right side:
- keto-D-fructose 6-phosphate [D-fructose 6-phosphate(2−)]: CHEBI:57579; formula C6H11O9P, charge -2; SMILES O=C(CO)[C@@H](O)[C@H](O)[C@H](O)COP(=O)([O-])[O-]
Reaction SMILES (left to right): O=C(CO)[C@H](O)[C@H](O)[C@H](O)COP(=O)([O-])[O-]>>O=C(CO)[C@@H](O)[C@H](O)[C@H](O)COP(=O)([O-])[O-]
Status: approved, chemically balanced.
Gene Ontology function: GO:0034700 allulose 6-phosphate 3-epimerase activity
Cross-references: EcoCyc RXN0-304; MetaCyc RXN0-304; KEGG R09031
Comment: Reaction catalyzed by D-allulose-6-phosphate 3-epimerase (EC:5.1.3.-)

Enzymes curated in Swiss-Prot (1 proteins, 1 organisms):
- Escherichia coli (strain K12): alsE, D-allulose-6-phosphate 3-epimerase (P32719; experimental; PMID:18700786)

Literature: PMID:18700786
